Pathway figure: Schematic model showing how the MST1 kinase domain gains motional freedom by heterodimerization with RASSF5 in the membrane environment
Paper: Structural basis of the heterodimerization of the MST and RASSF SARAH domains in the Hippo signalling pathway. Eunha Hwang, et al. Acta Crystallogr D Biol Crystallogr. 2014 Jul 1;70(Pt 7):1944-1953. PMC4089488, Figure 5

Caption: Schematic model showing how the MST1 kinase domain gains motional freedom by heterodimerization with RASSF5 in the membrane environment. The MST1 SARAH promoter undergoes structural change when it binds to the RASSF5 SARAH domain to form a heterodimer. By extension of the h2 helix and unfolding of the h1 helix, the MST1 SARAH domain in the heterodimer can provide motional freedom to the MST1 catalytic domain. The grey ribbon represents the MST1 SARAH domain in the homodimer and the blue ribbon denotes the MST1 SARAH domain in the heterodimer with RASSF5. The magenta ribbon represents the RASSF5 SARAH domain in the heterodimer with MST1. The blue horizontal bar represents a cellular membrane where the prenylated Ras protein anchors.
